Curated chemical-gene interactions, Comparative Toxicogenomics Database
Organism: Mesocricetus auratus

Interactions in context:
- [Dietary Fats co-treated with the compound] results in decreased expression of HMGCR mRNA (PMID 24646949)
- [Dietary Fats co-treated with the compound] results in decreased expression of LDLR mRNA (PMID 24646949)
- [Dietary Fats co-treated with the compound] results in increased expression of NR1H3 mRNA (PMID 24646949)
- the compound inhibits the reaction [Dietary Fats results in increased expression of SREBF2 mRNA] (PMID 24646949)

Compound: 5,7-dihydroxy-2-methyl-8-(4-(3-hydroxy-1-methyl)-piperidinyl)-4H-1-benzopyran-4-one (MeSH C573233)
